Biotin metabolism (pathway)

ModelSEED model template for mycobacteria. Each reaction is followed by the functional roles that bring it into a model.

PPi + Biotinyl-5-AMP => ATP + H+ + BIOT (rxn00792; conditional)
  requires: Biotin-protein ligase (EC 6.3.4.15) OR biotin---[acetyl-CoA-carboxylase] ligase (EC 6.3.4.15)
H2O + Biocytin <=> L-Lysine + BIOT (rxn00795; conditional)
ATP + CoA + Pimelate => PPi + AMP + Pimeloyl-CoA (rxn02296; conditional)
  requires: Pimeloyl-CoA synthase (EC 6.2.1.14)
L-Alanine + H+ + Pimeloyl-CoA => CoA + CO2 + 8-Amino-7-oxononanoate (rxn02297; conditional)
  requires: 8-amino-7-oxononanoate synthase (EC 2.3.1.47)
S-Adenosyl-L-methionine + 8-Amino-7-oxononanoate <=> 7-8-Diaminononanoate + S-Adenosyl-4-methylthio-2-oxobutanoate (rxn02312; conditional)
  requires: Adenosylmethionine-8-amino-7-oxononanoate aminotransferase (EC 2.6.1.62)
ATP + CO2 + 7-8-Diaminononanoate => ADP + Phosphate + 3 H+ + Dethiobiotin (rxn02277; conditional)
  requires: Dethiobiotin synthetase (EC 6.3.3.3)
CoA + Biotinyl-5-AMP <=> AMP + H+ + Biotinyl-CoA (rxn02669; conditional)
Biotinyl-5-AMP + Apo-[carboxylase] <=> AMP + 2 H+ + Holo-[carboxylase] (rxn06864; conditional)
  requires: biotin---[acetyl-CoA-carboxylase] ligase (EC 6.3.4.15)
NADPH + H+ + d-biotin d-sulfoxide <=> H2O + NADP + BIOT (rxn08179; conditional)
  requires: Biotin sulfoxide reductase (EC 1.-.-.-)
Biocytin + 2 Peptide <=> 2 H2O + Holo-[carboxylase] (rxn15498; gapfilling)
S-Adenosyl-L-methionine + Malonyl-CoA <=> S-Adenosyl-homocysteine + Malonyl-CoA methyl ester (rxn16385; gapfilling)
H2O + Pimelyl-[acyl-carrier protein] methyl ester <=> Methanol + Pimelyl-[acyl-carrier protein] (rxn16573; gapfilling)
L-Alanine + H+ + Pimelyl-[acyl-carrier protein] => CO2 + 8-Amino-7-oxononanoate + ACP (rxn21864; gapfilling)